drosopterin and aurodrosopterin biosynthesis

Source: MetaCyc pathway diagram

Processes:
1. GTP + H2O => H+ + 7,8-dihydroneopterin 3'-triphosphate + formate
   catalysed by: MtrA; GTP cyclohydrolase I; GTP cyclohydrolase I (inhibited by Mg2+, Mn2+, Ca2+); FolE (needs or is activated by Zn2+, K+) (inhibited by UTP, dTTP, dGTP, guanosine tetraphosphate, (6R)-tetrahydrobiopterin, ADP, ATP, GDP, phosphate); GTP cyclohydrolase I (inhibited by GTP)
2. 7,8-dihydroneopterin 3'-triphosphate => H+ + (6R)-6-pyruvoyl-5,6,7,8-tetrahydropterin + triphosphate
   catalysed by: 6-pyruvoyl-tetrahydropterin synthase; 6-pyruvoyl tetrahydrobiopterin synthase (needs or is activated by Mg2+, Zn2+); 0628000
3. (6R)-6-pyruvoyl-5,6,7,8-tetrahydropterin => 7,8-dihydropterin
4. H2O + H+ + 7,8-dihydropterin => 7,8-dihydrolumazine + ammonium
   catalysed by: guanine deaminase (inhibited by adenosine, p-chloromercuribenzoate, adenine, cyanide)
5. 2 glutathione + (6R)-6-pyruvoyl-5,6,7,8-tetrahydropterin => 2-amino-6-acetyl-3,7,8,9-tetrahydro-3H-pyrimido[4,5-b][1,4]diazepin-4-one + H2O + GSSG
   catalysed by: pyrimidodiazepine synthase
6. 7,8-dihydrolumazine + 2-amino-6-acetyl-3,7,8,9-tetrahydro-3H-pyrimido[4,5-b][1,4]diazepin-4-one => aurodrosopterin + H2O
7. 7,8-dihydropterin + 2-amino-6-acetyl-3,7,8,9-tetrahydro-3H-pyrimido[4,5-b][1,4]diazepin-4-one => drosopterin + H2O

Identifier: PWY-7442
